Increased, cardiac arrthymia leads to Increased Mortality
Key event relationship 703, AOP-Wiki
Upstream event: Increased, cardiac arrthymia
Downstream event: Increased Mortality

Part of:
- Altered ion channel activity leading impaired heart function (AOP 104)